Relations of Homo sapiens MUSTN1 in Comparative Toxicogenomics Database, through Pathway Commons
This database curates links between chemicals and genes. Its gene-to-gene pairs are inferred by rule, often only because both genes are linked to the same chemical, so the cited papers may not show a direct effect.

MUSTN1 has its expression controlled by NOG [PMID 27188386].
MUSTN1 is affected by 17beta-estradiol [PMID 31614463]; aflatoxin B1 [PMID 21641981, 27153756]; atrazine [PMID 22378314]; benzo[a]pyrene [PMID 21839799, 21871943, 27901495]; bis(2-ethylhexyl) phthalate [PMID 31163220]; butanal [PMID 26079696]; cisplatin [PMID 27392435]; decabromodiphenyl ether [PMID 24834073]; dorsomorphin [PMID 27188386]; doxorubicin [PMID 29803840]; entinostat [PMID 27188386]; panobinostat [PMID 27188386]; phenylmercury acetate [PMID 27188386]; trichostatin A [PMID 24935251, 27188386]; valproic acid [PMID 24383497, 24935251, 25979313, 27188386]; vorinostat [PMID 27188386].